Glycerol-3-phosphate acyltransferase 1, mitochondrial (GPAM, UniProt Q9HCL2)

Organism: Homo sapiens
EC: 2.3.1.15

Reactions catalysed:
Glycerol 3-phosphate + Palmityl-CoA => LysoPA(16:0/0:0) + Coenzyme A
Glycerol 3-phosphate => LysoPA(16:0/0:0)
Glycerol 3-phosphate + Palmityl-CoA => LysoPA(16:0/0:0)
Palmityl-CoA => LysoPA(16:0/0:0)

Function:
Esterifies acyl-group from acyl-ACP to the sn-1 position of glycerol-3-phosphate, an essential step in glycerolipid biosynthesis.